Gtpbp3 (MGI:MGI:1917609)
GO-CAM causal activity model. Organism: Mus musculus.

Other statements:
- Gtpbp3 (located in mitochondrion) [PMID 18614015]